Organism: Pseudomonas aeruginosa PAO1
Source: PAMDB

Proteins
Phosphoribosylglycinamide formyltransferase (purN, PA0944); Amidophosphoribosyltransferase (purF, PA3108); Phosphoribosylamine--glycine ligase (purD, PA4855); Phosphoribosylformylglycinamidine synthase (purL, PA3763); Phosphoribosylformylglycinamidine cyclo-ligase (purM, PA0945); Phosphoribosylglycinamide formyltransferase 2 (purT, PA3751)

Metabolites
10-formyl-tetrahydrofolate; tetrahydrofolate; formate; 5-amino-1-(5-phospho-beta-D-ribosyl)imidazole; N2-formyl-N1-(5-phospho-beta-D-ribosyl)glycinamide; 2-(formamido)-N1-(5-phospho-beta-D-ribosyl)acetamidine; glycine; ATP; H+; ADP; phosphate; N1-(5-phospho-beta-D-ribosyl)glycinamide; L-glutamate; diphosphate; 5-phospho-beta-D-ribosylamine; 5-phospho-alpha-D-ribose+1-diphosphate; L-glutamine; H2O

Pathway: superpathway of 5-aminoimidazole ribonucleotide biosynthesis (PWY-6277)